Organism: Pseudarthrobacter chlorophenolicus (strain ATCC 700700 / DSM 12829 / CIP 107037 / JCM 12360 / KCTC 9906 / NCIMB 13794 / A6) (Arthrobacter chlorophenolicus)

Sub-pathway: D-fructose 6-phosphate from N-acetylneuraminate
Step 5 of 5: Glucosamine-6-phosphate deaminase, gene nagB (Achl_2322), UniProt B8HAX3, EC 3.5.99.6
  alpha-D-glucosamine 6-phosphate + H2O = beta-D-fructose 6-phosphate + NH4(+) [RHEA:12172]
  Function: Catalyzes the reversible isomerization-deamination of glucosamine 6-phosphate (GlcN6P) to form fructose 6-phosphate (Fru6P) and ammonium ion.
  Evidence for the pathway: by sequence model

Pathway: N-acetylneuraminate degradation (amino-sugar metabolism) in Pseudarthrobacter chlorophenolicus (strain ATCC 700700 / DSM 12829 / CIP 107037 / JCM 12360 / KCTC 9906 / NCIMB 13794 / A6) (Arthrobacter chlorophenolicus).
